MNXR118747: reaction in the MetaNetX namespace

Reaction: isowyosine37 in tRNAPhe (MNXM1101056) + S-adenosyl-L-methionine (MNXM1363767) = S-adenosyl-L-homocysteine (MNXM1102167) + 7-methylwyosine37 in tRNAPhe (MNXM147879) + H(+) (MNXM1)
Mass and charge balanced.
Compounds:
- isowyosine37 in tRNAPhe (MNXM1101056; metacycM:tRNAPhe-Containing-isowyosine-37), C14H15N5O11P2*2, charge -2, SMILES [*]OP(=O)([O-])OC[C@H]1O[C@@H](N2C=NC3=C2NC2=NC(C)=C(C)N2C3=O)[C@H](O)[C@@H]1OP(=O)([O-])O[*]
- S-adenosyl-L-methionine (MNXM1363767; chebi:59789), C15H23N6O5S, charge 1, SMILES C[S+](CC[C@H]([NH3+])C(=O)[O-])C[C@H]1O[C@@H](N2C=NC3=C2N=CN=C3N)[C@H](O)[C@@H]1O
- S-adenosyl-L-homocysteine (MNXM1102167; chebi:57856), C14H20N6O5S, charge 0, SMILES NC1=NC=NC2=C1N=CN2[C@@H]1O[C@H](CSCC[C@H]([NH3+])C(=O)[O-])[C@@H](O)[C@H]1O
- 7-methylwyosine37 in tRNAPhe (MNXM147879; metacycM:tRNAPhe-Containing-methylwyosine-37), C15H17N5O11P2*2, charge -2, SMILES [*]OP(=O)([O-])OC[C@H]1O[C@@H](N2C=NC3=C2N(C)C2=NC(C)=C(C)N2C3=O)[C@H](O)[C@@H]1OP(=O)([O-])O[*]
- H(+) (MNXM1; mnx:PROTON), H, charge 1, SMILES [H+]
EC numbers: 2.1.1

The same reaction in each source database:
- MetaCyc RXN-14527: S-adenosyl-L-methionine + isowyosine37 in tRNAPhe => 7-methylwyosine37 in tRNAPhe + S-adenosyl-L-homocysteine + H+
- ModelSEED rxn41479: S-Adenosyl-L-methionine + tRNAPhe-Containing-isowyosine-37 = S-Adenosyl-homocysteine + H+ + tRNAPhe-Containing-methylwyosine-37
